# Nfat5 (nuclear factor of activated T-cells 5)

Organism: Rattus norvegicus
Source: PhosphoSitePlus regulatory sites

Modified sites with a known effect (1):
- Y160 phosphorylation: PKRHTVLyISPPPED | function: activity, induced; intracellular localization | process: transcription, induced | PMID 20585028

Protein type: Transcription factor
UniProt: D3ZGB1
